C1c-C1c:*-*:C1c+C5a+O1a-C1c+C5a+O1a
KEGG reaction class RC00540 (atom-type changes at the reaction centre, the different atoms and the matched atoms)

Substrate-product pairs
D-Ribulose 5-phosphate / D-Xylulose 5-phosphate
L-Ribulose 5-phosphate / L-Xylulose 5-phosphate
Fructoselysine / Psicoselysine

Reactions
D-Ribulose 5-phosphate <=> D-Xylulose 5-phosphate (R01529)
L-Ribulose 5-phosphate <=> L-Xylulose 5-phosphate (R03244)
Fructoselysine <=> Psicoselysine (R11720)

Pathways
Pentose phosphate pathway (rn00030)
Pentose and glucuronate interconversions (rn00040)
Ascorbate and aldarate metabolism (rn00053)
Carbon fixation by Calvin cycle (rn00710)
Metabolic pathways (rn01100)
Biosynthesis of secondary metabolites (rn01110)
Microbial metabolism in diverse environments (rn01120)
Carbon metabolism (rn01200)
Biosynthesis of amino acids (rn01230)

Orthologs
ribulose-phosphate 3-epimerase [EC:5.1.3.1] (K01783)
L-ribulose-5-phosphate 3-epimerase [EC:5.1.3.22] (K03079)
fructoselysine 3-epimerase [EC:5.1.3.41] (K10709)
